Cdc7p/Dbf4p complex
Organism: Saccharomyces cerevisiae S288C
Source: CYC2008 curated catalogue

Subunits:
CDC7
DBF4

Method: Two-hybrid,Reconstituted Complex
References: PMID 8474449